# yugI

Organism: Bacillus subtilis 168
Source: DBTBS 4.1

Genes
Genes Synonyms Direction Genome position Function COG ID
yugI
- 3225178..3225570 COG1098J

Operon evidence: Genome analysis
Reference: Oudega B, et al. (1997), Genbank Z93934

Promoters

No Data

Terminator

Terminator sequence Absolute position Position from stop codon Free energy [kcal/mol] Downstream of
AAAAAGCACCGGACAGGAATGTTCGGTGCTTTTGATTTCATGCA
     >>>>>>>>>>    <<<<<<<<<<
3225143..3225166
12..35
-20.4
yugI
